MNXR186001: protein-N(pi)-phosphohistidine--L-ascorbate phosphotransferase

Reaction: L-Ascorbate 6-phosphate [side 1] + Protein-Histidines [side 1] = 2 H(+) [side 1] + N(pros)-phospho-L-histidine residue [side 1] + L-ascorbate [side 2]
Mass and charge balanced. Transport between compartments.
Compounds:
- L-Ascorbate 6-phosphate (MNXM1371476; seedM:cpd14905), C6H7O9P, charge -2, SMILES O=C1OC([C@@H](O)COP(=O)([O-])[O-])C(=O)C1O
- Protein-Histidines (MNXM680853; seedM:cpd27934), C6H8N3O*2, charge 1, SMILES [*][NH2+][C@@H](CC1=CNC=N1)C([*])=O
- H(+) (MNXM1; mnx:PROTON), H, charge 1, SMILES [H+]
- N(pros)-phospho-L-histidine residue (MNXM726468; chebi:64837), C6H6N3O4P*2, charge -2, SMILES [*]N[C@@H](CC1=CN=CN1P(=O)([O-])[O-])C([*])=O
- L-ascorbate (MNXM727871; chebi:38290), C6H7O6, charge -1, SMILES O=C1O[C@H]([C@@H](O)CO)C([O-])=C1O
EC numbers: 2.7.1.194 (protein-N(pi)-phosphohistidine--L-ascorbate phosphotransferase)

The same reaction in each source database:
- ModelSEED rxn44919: L-Ascorbate [outside] + PTSH-PHOSPHORYLATED [inside] = L-Ascorbate 6-phosphate [inside] + Protein-Histidines [inside]
